EC 5.3.1.24, phosphoribosylanthranilate isomerase (SABIO-RK enzyme)
Other names: PRAI; N-(5-phospho-beta-D-ribosyl)anthranilate aldose-ketose-isomerase; PRA isomerase; IGPS:PRAI (indole-3-glycerol-phosphate synthetase/N-5'-phosphoribosylanthranilate isomerase complex); N-(5-phospho-beta-D-ribosyl)anthranilate ketol-isomerase
Class: Isomerases > Intramolecular oxidoreductases > Interconverting aldoses and ketoses

Reactions measured:
- N-(5-Phospho-D-ribosyl)anthranilate <-> 1-(2-Carboxyphenylamino)-1-deoxy-D-ribulose 5-phosphate
- N-(5-Phospho-D-ribosyl)anthranilate + TrpF <-> Enzyme-ligand complex
- 1-(2-Carboxyphenylamino)-1-deoxy-D-ribulose 5-phosphate + TrpF <-> Enzyme-ligand complex